MNXR176134: RXN-11681.c

Reaction: (9Z,12Z)-octadeca-9,12-dien-6-ynoic acid + Acceptor + 2 H2O = a reduced two electron carrier + (6Z,9Z,12Z)-octadecatrienoate + O2
Not balanced or not checked.
Compounds:
- (9Z,12Z)-octadeca-9,12-dien-6-ynoic acid (MNXM15100; chebi:86506), C18H28O2, charge 0, SMILES CCCCC/C=C\C/C=C\CC#CCCCCC(=O)O
- Acceptor (MNXM8975; keggC:C00028)
- H2O (WATER; mnx:WATER), H2O, charge 0, SMILES [H]O[H]
- a reduced two electron carrier (MNXM36; metacycM:Donor-H2), H4*, charge 0, SMILES [H][*]([H])([H])[H]
- (6Z,9Z,12Z)-octadecatrienoate (MNXM3995; chebi:32391), C18H29O2, charge -1, SMILES CCCCC/C=C\C/C=C\C/C=C\CCCCC(=O)[O-]
- O2 (MNXM735438; chebi:15379), O2, charge 0, SMILES O=O

The same reaction in each source database:
- ModelSEED rxn22048 (RXN-11681.c): O2 + Gamolenic acid + Donor-H2 = 2 H2O + Acceptor + 9,12-(Z,Z)-octadecadien-6-ynoate
